Relations of Homo sapiens EDC3 in Comparative Toxicogenomics Database, through Pathway Commons
This database curates links between chemicals and genes. Its gene-to-gene pairs are inferred by rule, often only because both genes are linked to the same chemical, so the cited papers may not show a direct effect.

EDC3 has its expression controlled by INS [PMID 28628672].
EDC3 has its state changed by OGA.
EDC3 is affected by 17beta-estradiol [PMID 19619570, 31614463]; 2,3,7,8-tetrachlorodibenzodioxine [PMID 19619570, 19933214, 21802500, 21889950, 22903824, 25975270]; 3-isobutyl-1-methyl-7H-xanthine [PMID 28628672]; CH-223191 [PMID 29704546]; FR900359 [PMID 37730182]; N(alpha)-methyl-L-tryptophan [PMID 31054353]; benzo[a]pyrene [PMID 21802500]; bisphenol F [PMID 28628672]; cadmium atom [PMID 35301059]; caffeine [PMID 35688186]; chloroacetaldehyde [PMID 25596134]; coumarin [PMID 35688186]; cyclosporin A [PMID 25596134]; dexamethasone [PMID 28628672]; dioxygen [PMID 25596134]; doxorubicin [PMID 29803840]; enzyme inhibitor [PMID 23301498]; hexadecanoic acid [PMID 28073184]; hydrogen peroxide [PMID 20044591]; indometacin [PMID 28628672]; ivermectin [PMID 32959892]; menadione [PMID 20044591]; ozone [PMID 35430440]; quercetin [PMID 21632981].